MNXR109837: (R)-2-phospho-3-sulfolactate phosphohydrolase

Reaction: (2R)-O-phospho-3-sulfolactate (MNXM1348) + H2O (WATER) = (2R)-3-sulfolactate (MNXM530) + phosphate (MNXM9)
Mass and charge balanced.
Compounds:
- (2R)-O-phospho-3-sulfolactate (MNXM1348; chebi:15597), C3H3O9PS, charge -4, SMILES O=C([O-])[C@H](CS(=O)(=O)[O-])OP(=O)([O-])[O-]
- H2O (WATER; mnx:WATER), H2O, charge 0, SMILES [H]O[H]
- (2R)-3-sulfolactate (MNXM530; chebi:58738), C3H4O6S, charge -2, SMILES O=C([O-])[C@@H](O)CS(=O)(=O)[O-]
- phosphate (MNXM9; chebi:43474), HO4P, charge -2, SMILES [H]OP(=O)([O-])[O-]
EC numbers: 3.1.3.71 (2-phosphosulfolactate phosphatase)

The same reaction in each source database:
- KEGG R05789 ((R)-2-phospho-3-sulfolactate phosphohydrolase): (2R)-O-Phospho-3-sulfolactate + H2O <=> (2R)-3-Sulfolactate + Orthophosphate
- MetaCyc R229-RXN: (2R)-phospho-3-sulfolactate + H2O => (2R)-3-sulfolactate + phosphate
- Rhea 23416: (2R)-O-phospho-3-sulfolactate + H2O = (2R)-3-sulfolactate + phosphate
- ModelSEED rxn04036 ((R)-2-phospho-3-sulfolactate phosphohydrolase; (2R)-phosphosulfolactate phosphohydrolase; 2-phosphosulfolactate phosphatase; ComB phosphatase; R05789): H2O + (2R)-Phosphosulfolactate = Phosphate + (2R)-3-Sulfolactate
